fimbrial-like protein
KEGG ortholog K07355
Symbol: sfmF

Functional classification:
- KEGG Orthology (KO) > Brite Hierarchies > Protein families: signaling and cellular processes > Bacterial motility proteins
- Bacterial motility proteins > Pilus system > Fimbrial proteins

Genes in model organisms:
- Escherichia coli K-12 MG1655: sfmF

Cross-references:
- COG: COG3539

References:
- Korea CG et al. Escherichia coli K-12 possesses multiple cryptic but functional chaperone-usher fimbriae with distinct surface specificities. Environ Microbiol 12:1957-77 (2010) doi:10.1111/j.1462-2920.2010.02202.x
